Ozone (part 23 of 46)
Homo sapiens, Comparative Toxicogenomics Database, MeSH D010126

- [Acrolein co-treated with methacrylaldehyde co-treated with Ozone] results in decreased expression of MKLN1 mRNA (PMID 32845096)
- [Air Pollutants results in increased abundance of [Acrolein co-treated with methacrylaldehyde co-treated with alpha-pinene co-treated with Ozone]] which results in decreased expression of MKLN1 mRNA (PMID 32699268)
- [Volatile Organic Compounds co-treated with Ozone] results in decreased expression of MKLN1 mRNA (PMID 32699268)
- [Air Pollutants results in increased abundance of Ozone] which affects the expression of MKNK2 mRNA (PMID 35430440)
- [Acrolein co-treated with methacrylaldehyde co-treated with alpha-pinene co-treated with Ozone] results in increased oxidation of MKS1 mRNA (PMID 32699268)
- [Air Pollutants results in increased abundance of [Acrolein co-treated with methacrylaldehyde co-treated with alpha-pinene co-treated with Ozone]] which results in increased oxidation of MKS1 mRNA (PMID 32699268)
- [Volatile Organic Compounds co-treated with Ozone] results in increased oxidation of MKS1 mRNA (PMID 32699268)
- [Air Pollutants results in increased abundance of Ozone] which affects the expression of MLF2 mRNA (PMID 35430440)
- [Acrolein co-treated with methacrylaldehyde co-treated with alpha-pinene co-treated with Ozone] affects the expression of and affects the oxidation of MLH1 mRNA (PMID 32699268)
- [Acrolein co-treated with methacrylaldehyde co-treated with Ozone] results in decreased expression of MLH1 mRNA (PMID 32845096)
- [Air Pollutants results in increased abundance of [Acrolein co-treated with methacrylaldehyde co-treated with alpha-pinene co-treated with Ozone]] which affects the expression of and affects the oxidation of MLH1 mRNA (PMID 32699268)
- [Volatile Organic Compounds co-treated with Ozone] affects the expression of and affects the oxidation of MLH1 mRNA (PMID 32699268)
- [Air Pollutants results in increased abundance of Ozone] which affects the expression of MLX mRNA (PMID 35430440)
- [Air Pollutants results in increased abundance of Ozone] which affects the expression of MLXIP mRNA (PMID 35430440)
- [Air Pollutants results in increased abundance of Ozone] which affects the expression of MMACHC mRNA (PMID 35430440)
- [Acrolein co-treated with methacrylaldehyde co-treated with alpha-pinene co-treated with Ozone] results in increased expression of and results in increased oxidation of MME mRNA (PMID 32699268)
- [Acrolein co-treated with methacrylaldehyde co-treated with Ozone] results in increased oxidation of MME mRNA (PMID 32845096)
- [Air Pollutants results in increased abundance of [Acrolein co-treated with methacrylaldehyde co-treated with alpha-pinene co-treated with Ozone]] which results in increased expression of and results in increased oxidation of MME mRNA (PMID 32699268)
- [Air Pollutants results in increased abundance of Ozone] which affects the expression of MME mRNA (PMID 35430440)
- [Volatile Organic Compounds co-treated with Ozone] results in increased expression of and results in increased oxidation of MME mRNA (PMID 32699268)
- [Air Pollutants results in increased abundance of Ozone] which affects the expression of MMP17 mRNA (PMID 35430440)
- [Air Pollutants results in increased abundance of Ozone] which results in increased expression of MMP2 mRNA (PMID 22196529)
- [Air Pollutants results in increased abundance of Ozone] which affects the expression of MMP25 mRNA (PMID 35430440)
- [Air Pollutants results in increased abundance of Ozone] which results in increased expression of MMP8 mRNA (PMID 26035830)
- [Air Pollutants results in increased abundance of Ozone] which results in increased expression of MMP9 mRNA (PMID 26035830)
- [Air Pollutants results in increased abundance of Ozone] which affects the expression of MNDA mRNA (PMID 35430440)
- [Air Pollutants results in increased abundance of Ozone] which affects the expression of MNT mRNA (PMID 35430440)
- [Acrolein co-treated with methacrylaldehyde co-treated with alpha-pinene co-treated with Ozone] results in increased oxidation of MOB1A mRNA (PMID 32699268)
- [Air Pollutants results in increased abundance of [Acrolein co-treated with methacrylaldehyde co-treated with alpha-pinene co-treated with Ozone]] which results in increased oxidation of MOB1A mRNA (PMID 32699268)
- [Air Pollutants results in increased abundance of Ozone] which affects the expression of MOB1A mRNA (PMID 35430440)
- [Volatile Organic Compounds co-treated with Ozone] results in increased oxidation of MOB1A mRNA (PMID 32699268)
- [Acrolein co-treated with methacrylaldehyde co-treated with alpha-pinene co-treated with Ozone] results in decreased expression of and results in increased oxidation of MOB3C mRNA (PMID 32699268)
- [Air Pollutants results in increased abundance of [Acrolein co-treated with methacrylaldehyde co-treated with alpha-pinene co-treated with Ozone]] which results in decreased expression of and results in increased oxidation of MOB3C mRNA (PMID 32699268)
- [Volatile Organic Compounds co-treated with Ozone] results in decreased expression of and results in increased oxidation of MOB3C mRNA (PMID 32699268)
- [Air Pollutants results in increased abundance of Ozone] which affects the expression of MOB4 mRNA (PMID 35430440)
- [Acrolein co-treated with methacrylaldehyde co-treated with alpha-pinene co-treated with Ozone] results in increased expression of MOCS1 mRNA (PMID 32699268)
- [Air Pollutants results in increased abundance of [Acrolein co-treated with methacrylaldehyde co-treated with alpha-pinene co-treated with Ozone]] which results in increased expression of MOCS1 mRNA (PMID 32699268)
- [Volatile Organic Compounds co-treated with Ozone] results in increased expression of MOCS1 mRNA (PMID 32699268)
- [Acrolein co-treated with methacrylaldehyde co-treated with alpha-pinene co-treated with Ozone] results in increased expression of and results in increased oxidation of MOGS mRNA (PMID 32699268)
- [Air Pollutants results in increased abundance of [Acrolein co-treated with methacrylaldehyde co-treated with alpha-pinene co-treated with Ozone]] which results in increased expression of and results in increased oxidation of MOGS mRNA (PMID 32699268)
- [Volatile Organic Compounds co-treated with Ozone] results in increased expression of and results in increased oxidation of MOGS mRNA (PMID 32699268)
- [Air Pollutants results in increased abundance of Ozone] which affects the expression of MON1B mRNA (PMID 35430440)
- [Acrolein co-treated with methacrylaldehyde co-treated with alpha-pinene co-treated with Ozone] results in decreased expression of and results in increased oxidation of MON2 mRNA (PMID 32699268)
- [Air Pollutants results in increased abundance of [Acrolein co-treated with methacrylaldehyde co-treated with alpha-pinene co-treated with Ozone]] which results in decreased expression of and results in increased oxidation of MON2 mRNA (PMID 32699268)
- [Volatile Organic Compounds co-treated with Ozone] results in decreased expression of and results in increased oxidation of MON2 mRNA (PMID 32699268)
- [Acrolein co-treated with methacrylaldehyde co-treated with alpha-pinene co-treated with Ozone] results in increased oxidation of MORC3 mRNA (PMID 32699268)
- [Air Pollutants results in increased abundance of [Acrolein co-treated with methacrylaldehyde co-treated with alpha-pinene co-treated with Ozone]] which results in increased oxidation of MORC3 mRNA (PMID 32699268)
- [Volatile Organic Compounds co-treated with Ozone] results in increased oxidation of MORC3 mRNA (PMID 32699268)
- [Acrolein co-treated with methacrylaldehyde co-treated with alpha-pinene co-treated with Ozone] results in increased expression of MORN2 mRNA (PMID 32699268)
- [Air Pollutants results in increased abundance of [Acrolein co-treated with methacrylaldehyde co-treated with alpha-pinene co-treated with Ozone]] which results in increased expression of MORN2 mRNA (PMID 32699268)
- [Volatile Organic Compounds co-treated with Ozone] results in increased expression of MORN2 mRNA (PMID 32699268)
- [Air Pollutants results in increased abundance of Ozone] which affects the expression of MOSPD3 mRNA (PMID 35430440)
- [Acrolein co-treated with methacrylaldehyde co-treated with alpha-pinene co-treated with Ozone] results in increased expression of MOV10 mRNA (PMID 32699268)
- [Acrolein co-treated with methacrylaldehyde co-treated with Ozone] results in increased expression of MOV10 mRNA (PMID 32845096)
- [Air Pollutants results in increased abundance of [Acrolein co-treated with methacrylaldehyde co-treated with alpha-pinene co-treated with Ozone]] which results in increased expression of MOV10 mRNA (PMID 32699268)
- [Volatile Organic Compounds co-treated with Ozone] results in increased expression of MOV10 mRNA (PMID 32699268)
- [Acrolein co-treated with methacrylaldehyde co-treated with alpha-pinene co-treated with Ozone] results in increased expression of MPDZ mRNA (PMID 32699268)
- [Acrolein co-treated with methacrylaldehyde co-treated with Ozone] results in increased expression of MPDZ mRNA (PMID 32845096)
- [Air Pollutants results in increased abundance of [Acrolein co-treated with methacrylaldehyde co-treated with alpha-pinene co-treated with Ozone]] which results in increased expression of MPDZ mRNA (PMID 32699268)
- [Volatile Organic Compounds co-treated with Ozone] results in increased expression of MPDZ mRNA (PMID 32699268)
- [Air Pollutants results in increased abundance of Ozone] which affects the expression of MPEG1 mRNA (PMID 35430440)
- [Air Pollutants results in increased abundance of Ozone] which affects the expression of MPI mRNA (PMID 35430440)
- [Air Pollutants results in increased abundance of Ozone] which affects the expression of MPLKIP mRNA (PMID 35430440)
- [Acrolein co-treated with methacrylaldehyde co-treated with alpha-pinene co-treated with Ozone] results in increased oxidation of MPP1 mRNA (PMID 32699268)
- [Air Pollutants results in increased abundance of [Acrolein co-treated with methacrylaldehyde co-treated with alpha-pinene co-treated with Ozone]] which results in increased oxidation of MPP1 mRNA (PMID 32699268)
- [Volatile Organic Compounds co-treated with Ozone] results in increased oxidation of MPP1 mRNA (PMID 32699268)
- [Acrolein co-treated with methacrylaldehyde co-treated with alpha-pinene co-treated with Ozone] results in increased expression of MPP2 mRNA (PMID 32699268)
- [Air Pollutants results in increased abundance of [Acrolein co-treated with methacrylaldehyde co-treated with alpha-pinene co-treated with Ozone]] which results in increased expression of MPP2 mRNA (PMID 32699268)
- [Volatile Organic Compounds co-treated with Ozone] results in increased expression of MPP2 mRNA (PMID 32699268)
- [Acrolein co-treated with methacrylaldehyde co-treated with alpha-pinene co-treated with Ozone] results in increased oxidation of MPRIP mRNA (PMID 32699268)
- [Air Pollutants results in increased abundance of [Acrolein co-treated with methacrylaldehyde co-treated with alpha-pinene co-treated with Ozone]] which results in increased oxidation of MPRIP mRNA (PMID 32699268)
- [Volatile Organic Compounds co-treated with Ozone] results in increased oxidation of MPRIP mRNA (PMID 32699268)
- [Acrolein co-treated with methacrylaldehyde co-treated with alpha-pinene co-treated with Ozone] results in decreased expression of MPST mRNA (PMID 32699268)
- [Acrolein co-treated with methacrylaldehyde co-treated with Ozone] results in decreased expression of MPST mRNA (PMID 32845096)
- [Air Pollutants results in increased abundance of [Acrolein co-treated with methacrylaldehyde co-treated with alpha-pinene co-treated with Ozone]] which results in decreased expression of MPST mRNA (PMID 32699268)
- [Volatile Organic Compounds co-treated with Ozone] results in decreased expression of MPST mRNA (PMID 32699268)
- [Air Pollutants results in increased abundance of Ozone] which affects the expression of MPV17 mRNA (PMID 35430440)
- [Air Pollutants results in increased abundance of Ozone] which affects the expression of MR1 mRNA (PMID 35430440)
- [Acrolein co-treated with methacrylaldehyde co-treated with alpha-pinene co-treated with Ozone] results in increased expression of and results in increased oxidation of MRC2 mRNA (PMID 32699268)
- [Acrolein co-treated with methacrylaldehyde co-treated with Ozone] results in increased expression of MRC2 mRNA (PMID 32845096)
- [Air Pollutants results in increased abundance of [Acrolein co-treated with methacrylaldehyde co-treated with alpha-pinene co-treated with Ozone]] which results in increased expression of and results in increased oxidation of MRC2 mRNA (PMID 32699268)
- [Volatile Organic Compounds co-treated with Ozone] results in increased expression of and results in increased oxidation of MRC2 mRNA (PMID 32699268)
- [Acrolein co-treated with methacrylaldehyde co-treated with alpha-pinene co-treated with Ozone] results in increased oxidation of MRFAP1 mRNA (PMID 32699268)
- [Air Pollutants results in increased abundance of [Acrolein co-treated with methacrylaldehyde co-treated with alpha-pinene co-treated with Ozone]] which results in increased oxidation of MRFAP1 mRNA (PMID 32699268)
- [Volatile Organic Compounds co-treated with Ozone] results in increased oxidation of MRFAP1 mRNA (PMID 32699268)
- [Air Pollutants results in increased abundance of Ozone] which affects the expression of MRM3 mRNA (PMID 35430440)
- [Acrolein co-treated with methacrylaldehyde co-treated with alpha-pinene co-treated with Ozone] results in increased expression of MROH1 mRNA (PMID 32699268)
- [Acrolein co-treated with methacrylaldehyde co-treated with Ozone] results in increased expression of MROH1 mRNA (PMID 32845096)
- [Air Pollutants results in increased abundance of [Acrolein co-treated with methacrylaldehyde co-treated with alpha-pinene co-treated with Ozone]] which results in increased expression of MROH1 mRNA (PMID 32699268)
- [Air Pollutants results in increased abundance of Ozone] which affects the expression of MROH1 mRNA (PMID 35430440)
- [Volatile Organic Compounds co-treated with Ozone] results in increased expression of MROH1 mRNA (PMID 32699268)
- [Air Pollutants results in increased abundance of Ozone] which affects the expression of MROH6 mRNA (PMID 35430440)
- [Air Pollutants results in increased abundance of Ozone] which affects the expression of MRPL11 mRNA (PMID 35430440)
- [Air Pollutants results in increased abundance of Ozone] which affects the expression of MRPL13 mRNA (PMID 35430440)
- [Acrolein co-treated with methacrylaldehyde co-treated with Ozone] results in increased oxidation of MRPL23 mRNA (PMID 32845096)
- [Acrolein co-treated with methacrylaldehyde co-treated with alpha-pinene co-treated with Ozone] results in increased oxidation of MRPL3 mRNA (PMID 32699268)
- [Air Pollutants results in increased abundance of [Acrolein co-treated with methacrylaldehyde co-treated with alpha-pinene co-treated with Ozone]] which results in increased oxidation of MRPL3 mRNA (PMID 32699268)
- [Volatile Organic Compounds co-treated with Ozone] results in increased oxidation of MRPL3 mRNA (PMID 32699268)
- [Air Pollutants results in increased abundance of Ozone] which affects the expression of MRPL33 mRNA (PMID 35430440)
- [Air Pollutants results in increased abundance of Ozone] which affects the expression of MRPL36 mRNA (PMID 35430440)
- [Acrolein co-treated with methacrylaldehyde co-treated with alpha-pinene co-treated with Ozone] results in increased oxidation of MRPL38 mRNA (PMID 32699268)
- [Air Pollutants results in increased abundance of [Acrolein co-treated with methacrylaldehyde co-treated with alpha-pinene co-treated with Ozone]] which results in increased oxidation of MRPL38 mRNA (PMID 32699268)
- [Volatile Organic Compounds co-treated with Ozone] results in increased oxidation of MRPL38 mRNA (PMID 32699268)
- [Acrolein co-treated with methacrylaldehyde co-treated with alpha-pinene co-treated with Ozone] results in increased oxidation of MRPL4 mRNA (PMID 32699268)
- [Air Pollutants results in increased abundance of [Acrolein co-treated with methacrylaldehyde co-treated with alpha-pinene co-treated with Ozone]] which results in increased oxidation of MRPL4 mRNA (PMID 32699268)
- [Volatile Organic Compounds co-treated with Ozone] results in increased oxidation of MRPL4 mRNA (PMID 32699268)
- [Air Pollutants results in increased abundance of Ozone] which affects the expression of MRPL40 mRNA (PMID 35430440)
- [Acrolein co-treated with methacrylaldehyde co-treated with alpha-pinene co-treated with Ozone] results in decreased expression of MRPL42 mRNA (PMID 32699268)
- [Air Pollutants results in increased abundance of [Acrolein co-treated with methacrylaldehyde co-treated with alpha-pinene co-treated with Ozone]] which results in decreased expression of MRPL42 mRNA (PMID 32699268)
- [Air Pollutants results in increased abundance of Ozone] which affects the expression of MRPL42 mRNA (PMID 35430440)
- [Volatile Organic Compounds co-treated with Ozone] results in decreased expression of MRPL42 mRNA (PMID 32699268)
- [Air Pollutants results in increased abundance of Ozone] which affects the expression of MRPL45 mRNA (PMID 35430440)
- [Air Pollutants results in increased abundance of Ozone] which affects the expression of MRPL48 mRNA (PMID 35430440)
- [Air Pollutants results in increased abundance of Ozone] which affects the expression of MRPL52 mRNA (PMID 35430440)
- [Acrolein co-treated with methacrylaldehyde co-treated with alpha-pinene co-treated with Ozone] results in increased oxidation of MRPL58 mRNA (PMID 32699268)
- [Air Pollutants results in increased abundance of [Acrolein co-treated with methacrylaldehyde co-treated with alpha-pinene co-treated with Ozone]] which results in increased oxidation of MRPL58 mRNA (PMID 32699268)
- [Volatile Organic Compounds co-treated with Ozone] results in increased oxidation of MRPL58 mRNA (PMID 32699268)
- [Air Pollutants results in increased abundance of Ozone] which affects the expression of MRPS14 mRNA (PMID 35430440)
- [Acrolein co-treated with methacrylaldehyde co-treated with alpha-pinene co-treated with Ozone] results in increased expression of MRPS16 mRNA (PMID 32699268)
- [Air Pollutants results in increased abundance of [Acrolein co-treated with methacrylaldehyde co-treated with alpha-pinene co-treated with Ozone]] which results in increased expression of MRPS16 mRNA (PMID 32699268)
- [Volatile Organic Compounds co-treated with Ozone] results in increased expression of MRPS16 mRNA (PMID 32699268)
- [Air Pollutants results in increased abundance of Ozone] which affects the expression of MRPS18A mRNA (PMID 35430440)
- [Acrolein co-treated with methacrylaldehyde co-treated with alpha-pinene co-treated with Ozone] results in increased oxidation of MRPS27 mRNA (PMID 32699268)
- [Acrolein co-treated with methacrylaldehyde co-treated with Ozone] results in increased oxidation of MRPS27 mRNA (PMID 32845096)
- [Air Pollutants results in increased abundance of [Acrolein co-treated with methacrylaldehyde co-treated with alpha-pinene co-treated with Ozone]] which results in increased oxidation of MRPS27 mRNA (PMID 32699268)
- [Air Pollutants results in increased abundance of Ozone] which affects the expression of MRPS27 mRNA (PMID 35430440)
- [Volatile Organic Compounds co-treated with Ozone] results in increased oxidation of MRPS27 mRNA (PMID 32699268)
- [Air Pollutants results in increased abundance of Ozone] which affects the expression of MRPS30 mRNA (PMID 35430440)
- [Acrolein co-treated with methacrylaldehyde co-treated with alpha-pinene co-treated with Ozone] results in increased oxidation of MRPS6 mRNA (PMID 32699268)
- [Air Pollutants results in increased abundance of [Acrolein co-treated with methacrylaldehyde co-treated with alpha-pinene co-treated with Ozone]] which results in increased oxidation of MRPS6 mRNA (PMID 32699268)
- [Volatile Organic Compounds co-treated with Ozone] results in increased oxidation of MRPS6 mRNA (PMID 32699268)
- [Acrolein co-treated with methacrylaldehyde co-treated with alpha-pinene co-treated with Ozone] results in increased oxidation of MRPS7 mRNA (PMID 32699268)
- [Air Pollutants results in increased abundance of [Acrolein co-treated with methacrylaldehyde co-treated with alpha-pinene co-treated with Ozone]] which results in increased oxidation of MRPS7 mRNA (PMID 32699268)
- [Volatile Organic Compounds co-treated with Ozone] results in increased oxidation of MRPS7 mRNA (PMID 32699268)
- [Acrolein co-treated with methacrylaldehyde co-treated with alpha-pinene co-treated with Ozone] results in increased expression of MRRF mRNA (PMID 32699268)
- [Air Pollutants results in increased abundance of [Acrolein co-treated with methacrylaldehyde co-treated with alpha-pinene co-treated with Ozone]] which results in increased expression of MRRF mRNA (PMID 32699268)
- [Volatile Organic Compounds co-treated with Ozone] results in increased expression of MRRF mRNA (PMID 32699268)
- [Air Pollutants results in increased abundance of Ozone] which affects the expression of MRS2 mRNA (PMID 35430440)
- [Air Pollutants results in increased abundance of Ozone] which affects the expression of MS4A2 mRNA (PMID 35430440)
- MS4A2 gene SNP affects the susceptibility to Ozone (PMID 18269668)
- [Air Pollutants results in increased abundance of Ozone] which affects the expression of MS4A6A mRNA (PMID 35430440)
- [Acrolein co-treated with methacrylaldehyde co-treated with alpha-pinene co-treated with Ozone] results in increased oxidation of MSI2 mRNA (PMID 32699268)
- [Air Pollutants results in increased abundance of [Acrolein co-treated with methacrylaldehyde co-treated with alpha-pinene co-treated with Ozone]] which results in increased oxidation of MSI2 mRNA (PMID 32699268)
- [Air Pollutants results in increased abundance of Ozone] which affects the expression of MSI2 mRNA (PMID 35430440)
- [Volatile Organic Compounds co-treated with Ozone] results in increased oxidation of MSI2 mRNA (PMID 32699268)
- [Air Pollutants results in increased abundance of Ozone] which affects the expression of MSL1 mRNA (PMID 35430440)
- [Acrolein co-treated with methacrylaldehyde co-treated with alpha-pinene co-treated with Ozone] results in decreased expression of MSL3 mRNA (PMID 32699268)
- [Air Pollutants results in increased abundance of [Acrolein co-treated with methacrylaldehyde co-treated with alpha-pinene co-treated with Ozone]] which results in decreased expression of MSL3 mRNA (PMID 32699268)
- [Volatile Organic Compounds co-treated with Ozone] results in decreased expression of MSL3 mRNA (PMID 32699268)
- [Air Pollutants results in increased abundance of Ozone] which affects the expression of MSRA mRNA (PMID 35430440)
- [Air Pollutants results in increased abundance of Ozone] which affects the expression of MSS51 mRNA (PMID 35430440)
- [Acrolein co-treated with methacrylaldehyde co-treated with alpha-pinene co-treated with Ozone] results in increased expression of MTA1 mRNA (PMID 32699268)
- [Air Pollutants results in increased abundance of [Acrolein co-treated with methacrylaldehyde co-treated with alpha-pinene co-treated with Ozone]] which results in increased expression of MTA1 mRNA (PMID 32699268)
- [Volatile Organic Compounds co-treated with Ozone] results in increased expression of MTA1 mRNA (PMID 32699268)
- [Acrolein co-treated with methacrylaldehyde co-treated with alpha-pinene co-treated with Ozone] results in decreased expression of MTAP mRNA (PMID 32699268)
- [Air Pollutants results in increased abundance of [Acrolein co-treated with methacrylaldehyde co-treated with alpha-pinene co-treated with Ozone]] which results in decreased expression of MTAP mRNA (PMID 32699268)
- [Volatile Organic Compounds co-treated with Ozone] results in decreased expression of MTAP mRNA (PMID 32699268)
- [Acrolein co-treated with methacrylaldehyde co-treated with alpha-pinene co-treated with Ozone] results in increased oxidation of MTCH2 mRNA (PMID 32699268)
- [Air Pollutants results in increased abundance of [Acrolein co-treated with methacrylaldehyde co-treated with alpha-pinene co-treated with Ozone]] which results in increased oxidation of MTCH2 mRNA (PMID 32699268)
- [Volatile Organic Compounds co-treated with Ozone] results in increased oxidation of MTCH2 mRNA (PMID 32699268)
- [Air Pollutants results in increased abundance of Ozone] which affects the expression of MT-CO1 mRNA (PMID 35430440)
- [Acrolein co-treated with methacrylaldehyde co-treated with alpha-pinene co-treated with Ozone] results in increased oxidation of MTERF4 mRNA (PMID 32699268)
- [Air Pollutants results in increased abundance of [Acrolein co-treated with methacrylaldehyde co-treated with alpha-pinene co-treated with Ozone]] which results in increased oxidation of MTERF4 mRNA (PMID 32699268)
- [Volatile Organic Compounds co-treated with Ozone] results in increased oxidation of MTERF4 mRNA (PMID 32699268)
- [Acrolein co-treated with methacrylaldehyde co-treated with alpha-pinene co-treated with Ozone] results in increased oxidation of MTFR1 mRNA (PMID 32699268)
- [Air Pollutants results in increased abundance of [Acrolein co-treated with methacrylaldehyde co-treated with alpha-pinene co-treated with Ozone]] which results in increased oxidation of MTFR1 mRNA (PMID 32699268)
- [Volatile Organic Compounds co-treated with Ozone] results in increased oxidation of MTFR1 mRNA (PMID 32699268)
- [Air Pollutants results in increased abundance of Ozone] which affects the expression of MTFR2 mRNA (PMID 35430440)
- [Air Pollutants results in increased abundance of Ozone] which affects the expression of MTHFD2 mRNA (PMID 35430440)
- [Air Pollutants results in increased abundance of Ozone] which affects the expression of MTHFS mRNA (PMID 35430440)
- [Acrolein co-treated with methacrylaldehyde co-treated with alpha-pinene co-treated with Ozone] results in increased oxidation of MTIF2 mRNA (PMID 32699268)
- [Acrolein co-treated with methacrylaldehyde co-treated with Ozone] results in increased oxidation of MTIF2 mRNA (PMID 32845096)
- [Air Pollutants results in increased abundance of [Acrolein co-treated with methacrylaldehyde co-treated with alpha-pinene co-treated with Ozone]] which results in increased oxidation of MTIF2 mRNA (PMID 32699268)
- [Volatile Organic Compounds co-treated with Ozone] results in increased oxidation of MTIF2 mRNA (PMID 32699268)
- [Acrolein co-treated with methacrylaldehyde co-treated with alpha-pinene co-treated with Ozone] results in increased oxidation of MTMR14 mRNA (PMID 32699268)
- [Air Pollutants results in increased abundance of [Acrolein co-treated with methacrylaldehyde co-treated with alpha-pinene co-treated with Ozone]] which results in increased oxidation of MTMR14 mRNA (PMID 32699268)
- [Volatile Organic Compounds co-treated with Ozone] results in increased oxidation of MTMR14 mRNA (PMID 32699268)
- [Air Pollutants results in increased abundance of Ozone] which affects the expression of MTMR3 mRNA (PMID 35430440)
- [Acrolein co-treated with methacrylaldehyde co-treated with alpha-pinene co-treated with Ozone] results in increased oxidation of MTMR4 mRNA (PMID 32699268)
- [Air Pollutants results in increased abundance of [Acrolein co-treated with methacrylaldehyde co-treated with alpha-pinene co-treated with Ozone]] which results in increased oxidation of MTMR4 mRNA (PMID 32699268)
- [Volatile Organic Compounds co-treated with Ozone] results in increased oxidation of MTMR4 mRNA (PMID 32699268)
- [Air Pollutants results in increased abundance of Ozone] which affects the expression of MTNAP1 mRNA (PMID 35430440)
- [Air Pollutants results in increased abundance of Ozone] which affects the expression of MTO1 mRNA (PMID 35430440)
- [Air Pollutants results in increased abundance of Ozone] which affects the expression of MTOR mRNA (PMID 35430440)
- [Air Pollutants results in increased abundance of Ozone] which affects the expression of MTPAP mRNA (PMID 35430440)
- [Acrolein co-treated with methacrylaldehyde co-treated with alpha-pinene co-treated with Ozone] results in decreased expression of MTSS1 mRNA (PMID 32699268)
- [Air Pollutants results in increased abundance of [Acrolein co-treated with methacrylaldehyde co-treated with alpha-pinene co-treated with Ozone]] which results in decreased expression of MTSS1 mRNA (PMID 32699268)
- [Volatile Organic Compounds co-treated with Ozone] results in decreased expression of MTSS1 mRNA (PMID 32699268)
- [Acrolein co-treated with methacrylaldehyde co-treated with Ozone] results in increased oxidation of MTSS1L mRNA (PMID 32845096)
- [Acrolein co-treated with methacrylaldehyde co-treated with alpha-pinene co-treated with Ozone] results in increased oxidation of MTSS2 mRNA (PMID 32699268)
- [Air Pollutants results in increased abundance of [Acrolein co-treated with methacrylaldehyde co-treated with alpha-pinene co-treated with Ozone]] which results in increased oxidation of MTSS2 mRNA (PMID 32699268)
- [Volatile Organic Compounds co-treated with Ozone] results in increased oxidation of MTSS2 mRNA (PMID 32699268)
- [Acrolein co-treated with methacrylaldehyde co-treated with alpha-pinene co-treated with Ozone] results in increased expression of MTUS1 mRNA (PMID 32699268)
- [Air Pollutants results in increased abundance of [Acrolein co-treated with methacrylaldehyde co-treated with alpha-pinene co-treated with Ozone]] which results in increased expression of MTUS1 mRNA (PMID 32699268)
- [Volatile Organic Compounds co-treated with Ozone] results in increased expression of MTUS1 mRNA (PMID 32699268)
- [Air Pollutants results in increased abundance of Ozone] which affects the expression of MTX1 mRNA (PMID 35430440)
- [Air Pollutants results in increased abundance of Ozone] which affects the methylation of MUC6 gene (PMID 35835166)
